Pathway figure: Wnt signaling and the evolution of a functional gut
Paper: Strabismus-mediated primary archenteron invagination is uncoupled from Wnt/β-catenin-dependent endoderm cell fate specification in Nematostella vectensis (Anthozoa, Cnidaria): Implications for the evolution of gastrulation. Shalika Kumburegama, et al. EvoDevo. 2011;2:2-2. PMC3035026, F7

Caption: Wnt signaling and the evolution of a functional gut. (A) In Nematostella, initial archenteron invagination is regulated by bottle cell induction by NvStbm, and this can occur independently of endoderm cell fate specification mediated by Wnt/ß-catenin signaling. Both Wnt pathways are required for completion of gastrulation. It is possible that a single upstream ligand (X) or receptor (Fz) coordinates the activation of both branches of Wnt signaling during embryogenesis. (B) Model indicating the co-option of a polarity found in the oocytes of the last common ancestor to the eumetazoa to locally activate Wnt signaling at the animal pole. The centrosomes associated with the oocyte nucleus at meiosis served as a scaffold to localize critical Wnt pathway components to the apical pole (a). These components would be inherited by blastomeres at the animal pole (b), and their activation would drive apical constriction of these cells to form bottle cells (c), leading to the initial invagination of an archenteron (d). Endoderm specification mediated by Wnt/ß-catenin could have been coordinated with primary archenteron invagination by a single upstream ligand (A). Alternatively, endoderm specification could have occurred after the evolution of the primary invagination by the localized activation of the Wnt/ß-catenin pathway at the animal pole.
